GTF2H5 (general transcription factor IIH, polypeptide 5)
Signalling relations curated in SPIKE. Organism: Homo sapiens.

- Member of: SSL2-TFIIH (complex)
- Upstream: ATM regulates (effect not stated) GTF2H5 by phosphorylation [Matsuoka 2007, PMID 17525332]